Solute carrier family 13 (Sodium-dependent dicarboxylate transporter), member 2 (gene SLC13A2, UniProt Q3SYV8, BMDBP02141)

Organism: Bos taurus
Type: enzyme
General function: Inorganic ion transport and metabolism

Associated metabolites:
Sodium; Malonic acid